Dvl1 (MGI:MGI:94941)
Organism: Mus musculus
Type: Gene Ontology causal activity model

Annotated activities:
- Dvl1 acts causally upstream of or within negative regulation of protein phosphorylation [genetic interaction: PMID 9271238]
- Dvl1 acts causally upstream of or within convergent extension involved in organogenesis [genetic interaction, mutant phenotype: PMID 16116426]
- Dvl1 acts causally upstream of or within collateral sprouting [direct assay: PMID 18716223]
- Dvl1 acts causally upstream of or within neuromuscular junction development [genetic interaction: PMID 12165471]
- Dvl1 acts causally upstream of or within social behavior [mutant phenotype: PMID 14960015, PMID 9298901]
- Dvl1 acts causally upstream of or within receptor clustering (occurs in cell of skeletal muscle) [genetic interaction: PMID 12165471]
- Dvl1 acts causally upstream of or within positive regulation of neuron projection development [mutant phenotype: PMID 15548427]
- Dvl1 acts causally upstream of or within cytoplasmic microtubule organization [direct assay, genetic interaction: PMID 14648878, PMID 18716223]
- Dvl1 acts in canonical Wnt signaling pathway (occurs in trunk somite) [mutant phenotype: PMID 19008950]
- Dvl1 acts causally upstream of or within positive regulation of protein phosphorylation [direct assay: PMID 24305805]
- Dvl1 acts causally upstream of, positive effect (+) synaptic vesicle exocytosis (occurs in cerebellum) [mutant phenotype: PMID 16818724]
- Dvl1 acts causally upstream of or within dendrite morphogenesis (occurs in CNS neuron (sensu Vertebrata)) [mutant phenotype: PMID 15608632]
- Dvl1 acts causally upstream of or within prepulse inhibition [mutant phenotype: PMID 9298901]
- Dvl1 acts causally upstream of or within regulation of protein phosphorylation [genetic interaction: PMID 14734535]
- Dvl1 acts causally upstream of or within skeletal muscle acetylcholine-gated channel clustering (occurs in diaphragm; occurs in cell of skeletal muscle) [mutant phenotype: PMID 19020093]
- Dvl1 acts causally upstream of or within neurotransmitter secretion (occurs in CNS neuron (sensu Vertebrata); occurs in cerebellum) [genetic interaction: PMID 16818724]
- Dvl1 acts causally upstream of or within axon guidance [direct assay: PMID 18716223]
- Dvl1 acts causally upstream of or within axonogenesis [direct assay: PMID 14734535]
- Dvl1 acts causally upstream of or within Wnt signaling pathway, planar cell polarity pathway (occurs in organ of Corti; occurs in auditory hair cell) [genetic interaction, mutant phenotype: PMID 16116426]
- Dvl1 acts causally upstream of or within Wnt signaling pathway, planar cell polarity pathway [direct assay, genetic interaction: PMID 14966280]
- Dvl1 acts causally upstream of or within synapse organization (occurs in cerebellum) [genetic interaction, mutant phenotype: PMID 16818724]
- Dvl1 acts causally upstream of or within convergent extension involved in neural plate elongation [genetic interaction: PMID 16571627]
- Dvl1 acts causally upstream of or within cochlea morphogenesis [genetic interaction: PMID 16116426]
- Dvl1 acts causally upstream of or within Wnt signaling pathway, planar cell polarity pathway (part of neural tube closure; occurs in neural tube) [genetic interaction: PMID 16571627]
- Dvl1 acts causally upstream of or within axon extension [direct assay: PMID 18716223]
- Dvl1 acts causally upstream of or within protein localization to microtubule [genetic interaction: PMID 18716223]
- Dvl1 acts in canonical Wnt signaling pathway [author statement supported by traceable reference, direct assay, genetic interaction: PMID 10409711, PMID 11113207, PMID 14648878, PMID 14966280, PMID 23074275]
- Dvl1 has protein binding; input Pak1 [physical interaction: PMID 12165471]
- Dvl1 has protein binding; input Vangl1 [physical interaction: PMID 15456783]
- Dvl1 has protein binding; input Prickle1 [physical interaction: PMID 19788910]
- Dvl1 has protein binding; input Axin1 [physical interaction: PMID 11113207]
- Dvl1 has protein binding; input Vangl2 [physical interaction: PMID 15456783]
- Dvl1 has protein binding; input Musk [physical interaction: PMID 12165471]
- Dvl1 has protein binding [physical interaction: PMID 17681137]
- Dvl1 has protein binding; input Ngb [physical interaction: PMID 22079573]
- Dvl1 has protein binding; input Prickle2 [physical interaction: PMID 19788910]
- Dvl1 has protein binding; input Ryk [physical interaction: PMID 15454084]
Other statements:
- Dvl1 (located in axon) [direct assay: PMID 14734535]
- Dvl1 (located in clathrin-coated vesicle (part of 4-8 cell stage embryo)) [direct assay: PMID 17005174]
- Dvl1 (located in cytoplasmic vesicle) [direct assay: PMID 11113207]
- Dvl1 (located in microtubule cytoskeleton) [direct assay: PMID 14734535]
- Dvl1 (located in microtubule cytoskeleton) [sequence orthology: PMID 15608632]
- Dvl1 (located in synapse (part of CNS neuron (sensu Vertebrata); part of hippocampus)) [direct assay: PMID 16818724]
- Dvl1 (located in synapse (part of brain)) [direct assay: PMID 16818724]